Pathway: AMP biosynthesis via salvage pathway
Organism: Desulfotalea psychrophila (strain LSv54 / DSM 12343)

Class: Purine metabolism

Sub-pathway: AMP from ADP
Step 1 of 1: Adenylate kinase, gene adk (DP1733), UniProt Q6AMG3, EC 2.7.4.3
  AMP + ATP = 2 ADP [RHEA:12973]
  Location: Cytoplasm
  Evidence for the pathway: by sequence model
